Pathway figure: Nerve injury and regeneration
Paper: The role of the IL-4 signaling pathway in traumatic nerve injuries. John M. Daines, et al. Neurorehabil Neural Repair. ;35(5):431-443. PMC8122057, F1
Possible Homo sapiens genes, matched automatically to the figure's text: CORD1, IL4, RASA1, RGS6, SPACA9, SPG21

Caption: An overview of the affected central and peripheral nervous system compartments is shown in the context of a nerve transection resulting in a nerve gap.
